Increased, predation
Key event 588, AOP-Wiki

Level of organisation: Population
Component: process predatory behavior (GO:0002120), action increased
Upstream events: Reduced, swimming speed; Reduced, feeding 1; Decreased, sheltering; Decreased, locomotion
Downstream events: Reduced, survival; Decreased, survival

Part of:
- Sodium channel inhibition leading to reduced survival (AOP 91, as adverse outcome)
- sodium channel inhibition leading to increased predation (AOP 93, as adverse outcome)
- Ether-a-go-go (ERG) voltage-gated potassium channel inhibition leading to reduced survival (AOP 95, as key event)
- 5-hydroxytryptamine transporter (5-HTT; SERT) inhibition leading to decreased shelter seeking and increased predation (AOP 98, as adverse outcome)
- Histamine (H2) receptor antagonism leading to reduced survival (AOP 99, as adverse outcome)